DAPP1: innate immunity interactions
Curated in InnateDB. Organism: Homo sapiens.

DAPP1 physically associates with PLCG2 (physical association). anti bait coimmunoprecipitation, B cell, Burkitt lymphoma cell line, PMID 10770799
MAP4K1 physically associates with DAPP1 (physical association). anti bait coimmunoprecipitation, B cell, B-lymphoblastoid cell line, PMID 14563325